EC 2.4.1.4: amylosucrase (BRENDA) (part 6 of 6)
Reaction: sucrose + [(1->4)-alpha-D-glucosyl]n = D-fructose + [(1->4)-alpha-D-glucosyl]n+1

Protein in Bifidobacterium thermophilum: studied in [Seo 2020]
pH optimum in Bifidobacterium thermophilum: 6 [Seo 2020]
Temperature optimum in Bifidobacterium thermophilum: 50 °C [Seo 2020]
Application in Bifidobacterium thermophilum: biotechnology (amylosucrase has great potential in the biotechnology and food industries, due to its multifunctional enzyme activities. It can synthesize alpha-1,4-glucans, like amylose, from sucrose as a sole substrate. It can also utilize various other molecules as acceptors. In addition, amylosucrase produces sucrose isomers such as turanose and trehalulose. It also efficiently synthesizes modified starch with increased ratios of slow digestive starch and resistant starch, and glucosylated functional compounds with increased water solubility and stability. It produces turnaose more efficiently than other carbohydrate-active enzymes. Amylose synthesized by amylosucrase forms microparticles and these can be utilized as biocompatible materials with various bio-applications, including drug delivery, chromatography, and bioanalytical sciences) [Seo 2020]; drug development (amylosucrase has great potential in the biotechnology and food industries, due to its multifunctional enzyme activities. It can synthesize alpha-1,4-glucans, like amylose, from sucrose as a sole substrate. It can also utilize various other molecules as acceptors. In addition, amylosucrase produces sucrose isomers such as turanose and trehalulose. It also efficiently synthesizes modified starch with increased ratios of slow digestive starch and resistant starch, and glucosylated functional compounds with increased water solubility and stability. It produces turnaose more efficiently than other carbohydrate-active enzymes. Amylose synthesized by amylosucrase forms microparticles and these can be utilized as biocompatible materials with various bio-applications, including drug delivery, chromatography, and bioanalytical sciences) [Seo 2020]; food industry (amylosucrase has great potential in the biotechnology and food industries, due to its multifunctional enzyme activities. It can synthesize alpha-1,4-glucans, like amylose, from sucrose as a sole substrate. It can also utilize various other molecules as acceptors. In addition, amylosucrase produces sucrose isomers such as turanose and trehalulose. It also efficiently synthesizes modified starch with increased ratios of slow digestive starch and resistant starch, and glucosylated functional compounds with increased water solubility and stability. It produces turnaose more efficiently than other carbohydrate-active enzymes. Amylose synthesized by amylosucrase forms microparticles and these can be utilized as biocompatible materials with various bio-applications, including drug delivery, chromatography, and bioanalytical sciences) [Seo 2020]
Application in Bifidobacterium thermophilum: synthesis (amylosucrase has great potential in the biotechnology and food industries, due to its multifunctional enzyme activities. It can synthesize alpha-1,4-glucans, like amylose, from sucrose as a sole substrate. It can also utilize various other molecules as acceptors. In addition, amylosucrase produces sucrose isomers such as turanose and trehalulose. It also efficiently synthesizes modified starch with increased ratios of slow digestive starch and resistant starch, and glucosylated functional compounds with increased water solubility and stability. It produces turnaose more efficiently than other carbohydrate-active enzymes. Amylose synthesized by amylosucrase forms microparticles and these can be utilized as biocompatible materials with various bio-applications, including drug delivery, chromatography, and bioanalytical sciences) [Seo 2020]
Names used in Bifidobacterium thermophilum: BtAS [Seo 2020]

Protein in Synechococcus sp. PCC 7002: studied in [Seo 2020]
pH optimum in Synechococcus sp. PCC 7002: 6.5 [Seo 2020]
Temperature optimum in Synechococcus sp. PCC 7002: 30 °C [Seo 2020]
Application in Synechococcus sp. PCC 7002: biotechnology (amylosucrase has great potential in the biotechnology and food industries, due to its multifunctional enzyme activities. It can synthesize alpha-1,4-glucans, like amylose, from sucrose as a sole substrate. It can also utilize various other molecules as acceptors. In addition, amylosucrase produces sucrose isomers such as turanose and trehalulose. It also efficiently synthesizes modified starch with increased ratios of slow digestive starch and resistant starch, and glucosylated functional compounds with increased water solubility and stability. It produces turnaose more efficiently than other carbohydrate-active enzymes. Amylose synthesized by amylosucrase forms microparticles and these can be utilized as biocompatible materials with various bio-applications, including drug delivery, chromatography, and bioanalytical sciences) [Seo 2020]; drug development (amylosucrase has great potential in the biotechnology and food industries, due to its multifunctional enzyme activities. It can synthesize alpha-1,4-glucans, like amylose, from sucrose as a sole substrate. It can also utilize various other molecules as acceptors. In addition, amylosucrase produces sucrose isomers such as turanose and trehalulose. It also efficiently synthesizes modified starch with increased ratios of slow digestive starch and resistant starch, and glucosylated functional compounds with increased water solubility and stability. It produces turnaose more efficiently than other carbohydrate-active enzymes. Amylose synthesized by amylosucrase forms microparticles and these can be utilized as biocompatible materials with various bio-applications, including drug delivery, chromatography, and bioanalytical sciences) [Seo 2020]; food industry (amylosucrase has great potential in the biotechnology and food industries, due to its multifunctional enzyme activities. It can synthesize alpha-1,4-glucans, like amylose, from sucrose as a sole substrate. It can also utilize various other molecules as acceptors. In addition, amylosucrase produces sucrose isomers such as turanose and trehalulose. It also efficiently synthesizes modified starch with increased ratios of slow digestive starch and resistant starch, and glucosylated functional compounds with increased water solubility and stability. It produces turnaose more efficiently than other carbohydrate-active enzymes. Amylose synthesized by amylosucrase forms microparticles and these can be utilized as biocompatible materials with various bio-applications, including drug delivery, chromatography, and bioanalytical sciences) [Seo 2020]
Application in Synechococcus sp. PCC 7002: synthesis (amylosucrase has great potential in the biotechnology and food industries, due to its multifunctional enzyme activities. It can synthesize alpha-1,4-glucans, like amylose, from sucrose as a sole substrate. It can also utilize various other molecules as acceptors. In addition, amylosucrase produces sucrose isomers such as turanose and trehalulose. It also efficiently synthesizes modified starch with increased ratios of slow digestive starch and resistant starch, and glucosylated functional compounds with increased water solubility and stability. It produces turnaose more efficiently than other carbohydrate-active enzymes. Amylose synthesized by amylosucrase forms microparticles and these can be utilized as biocompatible materials with various bio-applications, including drug delivery, chromatography, and bioanalytical sciences) [Seo 2020]
Names used in Synechococcus sp. PCC 7002: SyAS [Seo 2020]

Protein in Moraxella cuniculi: studied in [MacKenzie 1978]
Natural substrates and products in Moraxella cuniculi: sucrose + (1,4-alpha-D-glucosyl)n -> D-fructose + (1,4-alpha-D-glucosyl)n+1 (constitutive enzyme) [MacKenzie 1978]
Substrates and products in Moraxella cuniculi: sucrose + (1,4-alpha-D-glucosyl)n -> D-fructose + (1,4-alpha-D-glucosyl)n+1 (needs glucan from Neisseria sp. as primer molecule; product: highly branched) [MacKenzie 1978]
Inhibitors (-) in Moraxella cuniculi: D-fructose (competitive inhibition) [MacKenzie 1978]
Ki in Moraxella cuniculi: 33 mM for D-fructose [MacKenzie 1978]
KM in Moraxella cuniculi: 26 mM for sucrose [MacKenzie 1978]
Localisation in Moraxella cuniculi: soluble [MacKenzie 1978]

Protein in Neisseria canis: studied in [MacKenzie 1978]
Natural substrates and products in Neisseria canis: sucrose + (1,4-alpha-D-glucosyl)n -> D-fructose + (1,4-alpha-D-glucosyl)n+1 (constitutive enzyme) [MacKenzie 1978]
Substrates and products in Neisseria canis: sucrose + (1,4-alpha-D-glucosyl)n -> D-fructose + (1,4-alpha-D-glucosyl)n+1 (needs glucan from Neisseria sp. as primer molecule; product: highly branched) [MacKenzie 1978]
Inhibitors (-) in Neisseria canis: D-fructose (competitive inhibition) [MacKenzie 1978]
Ki in Neisseria canis: 15 mM for D-fructose [MacKenzie 1978]
KM in Neisseria canis: 19 mM for sucrose [MacKenzie 1978]
Localisation in Neisseria canis: soluble [MacKenzie 1978]

Protein in Neisseria cinerea: studied in [MacKenzie 1978]
Natural substrates and products in Neisseria cinerea: sucrose + (1,4-alpha-D-glucosyl)n -> D-fructose + (1,4-alpha-D-glucosyl)n+1 (constitutive enzyme) [MacKenzie 1978]
Substrates and products in Neisseria cinerea: sucrose + (1,4-alpha-D-glucosyl)n -> D-fructose + (1,4-alpha-D-glucosyl)n+1 (needs glucan from Neisseria sp. as primer molecule; product: highly branched) [MacKenzie 1978]
Inhibitors (-) in Neisseria cinerea: D-fructose (competitive inhibition) [MacKenzie 1978]
Ki in Neisseria cinerea: 28 mM for D-fructose [MacKenzie 1978]
KM in Neisseria cinerea: 10.5 mM for sucrose [MacKenzie 1978]
Localisation in Neisseria cinerea: soluble [MacKenzie 1978]

Protein in Neisseria sicca: studied in [MacKenzie 1978]
Natural substrates and products in Neisseria sicca: sucrose + (1,4-alpha-D-glucosyl)n -> D-fructose + (1,4-alpha-D-glucosyl)n+1 (constitutive enzyme) [MacKenzie 1978]
Substrates and products in Neisseria sicca: sucrose + (1,4-alpha-D-glucosyl)n -> D-fructose + (1,4-alpha-D-glucosyl)n+1 (needs glucan from Neisseria sp. as primer molecule; product: highly branched) [MacKenzie 1978]
Inhibitors (-) in Neisseria sicca: D-fructose (competitive inhibition) [MacKenzie 1978]
Ki in Neisseria sicca: 50 mM for D-fructose [MacKenzie 1978]
KM in Neisseria sicca: 20 mM for sucrose [MacKenzie 1978]
Localisation in Neisseria sicca: soluble [MacKenzie 1978]

Protein in Alteromonas stellipolaris: B6F2G7 [Seo 2020]
Cloning in Alteromonas stellipolaris: expression in Escherichia coli [Seo 2020]
Application in Alteromonas stellipolaris: biotechnology (amylosucrase has great potential in the biotechnology and food industries, due to its multifunctional enzyme activities. It can synthesize alpha-1,4-glucans, like amylose, from sucrose as a sole substrate. It can also utilize various other molecules as acceptors. In addition, amylosucrase produces sucrose isomers such as turanose and trehalulose. It also efficiently synthesizes modified starch with increased ratios of slow digestive starch and resistant starch, and glucosylated functional compounds with increased water solubility and stability. It produces turnaose more efficiently than other carbohydrate-active enzymes. Amylose synthesized by amylosucrase forms microparticles and these can be utilized as biocompatible materials with various bio-applications, including drug delivery, chromatography, and bioanalytical sciences) [Seo 2020]; drug development (amylosucrase has great potential in the biotechnology and food industries, due to its multifunctional enzyme activities. It can synthesize alpha-1,4-glucans, like amylose, from sucrose as a sole substrate. It can also utilize various other molecules as acceptors. In addition, amylosucrase produces sucrose isomers such as turanose and trehalulose. It also efficiently synthesizes modified starch with increased ratios of slow digestive starch and resistant starch, and glucosylated functional compounds with increased water solubility and stability. It produces turnaose more efficiently than other carbohydrate-active enzymes. Amylose synthesized by amylosucrase forms microparticles and these can be utilized as biocompatible materials with various bio-applications, including drug delivery, chromatography, and bioanalytical sciences) [Seo 2020]; food industry (amylosucrase has great potential in the biotechnology and food industries, due to its multifunctional enzyme activities. It can synthesize alpha-1,4-glucans, like amylose, from sucrose as a sole substrate. It can also utilize various other molecules as acceptors. In addition, amylosucrase produces sucrose isomers such as turanose and trehalulose. It also efficiently synthesizes modified starch with increased ratios of slow digestive starch and resistant starch, and glucosylated functional compounds with increased water solubility and stability. It produces turnaose more efficiently than other carbohydrate-active enzymes. Amylose synthesized by amylosucrase forms microparticles and these can be utilized as biocompatible materials with various bio-applications, including drug delivery, chromatography, and bioanalytical sciences) [Seo 2020]
Application in Alteromonas stellipolaris: synthesis (amylosucrase has great potential in the biotechnology and food industries, due to its multifunctional enzyme activities. It can synthesize alpha-1,4-glucans, like amylose, from sucrose as a sole substrate. It can also utilize various other molecules as acceptors. In addition, amylosucrase produces sucrose isomers such as turanose and trehalulose. It also efficiently synthesizes modified starch with increased ratios of slow digestive starch and resistant starch, and glucosylated functional compounds with increased water solubility and stability. It produces turnaose more efficiently than other carbohydrate-active enzymes. Amylose synthesized by amylosucrase forms microparticles and these can be utilized as biocompatible materials with various bio-applications, including drug delivery, chromatography, and bioanalytical sciences) [Seo 2020]
Names used in Alteromonas stellipolaris: AaAS [Seo 2020]

Protein in Bergeriella denitrificans: studied in [MacKenzie 1978]
Substrates and products in Bergeriella denitrificans: sucrose + (1,4-alpha-D-glucosyl)n -> D-fructose + (1,4-alpha-D-glucosyl)n+1 (absolute requirement for primer) [MacKenzie 1978]
Inhibitors (-) in Bergeriella denitrificans: D-fructose [MacKenzie 1978]
Ki in Bergeriella denitrificans: 41 mM for D-fructose [MacKenzie 1978]
KM in Bergeriella denitrificans: 9.1 mM for sucrose [MacKenzie 1978]

Protein in Methylobacillus flagellatus ATCC 51484: gene mfas [Jeong 2014]
Substrates and products in Methylobacillus flagellatus ATCC 51484: the purified recombinant enzyme displays a typical amylosucrase activity by the demonstration of multiple activities of hydrolysis, isomerization, and polymerization. The enzyme also shows sucrose hydrolysis activity [Jeong 2014]; sucrose + glycerol -> (2S)-1-O-alpha-D-glucosyl-glycerol + (2R)-1-O-alpha-D-glucosyl-glycerol + 2-O-alpha-D-glucosyl-glycerol (glycerol is transglycosylated by the intermolecular transglycosylation activity of MFAS. The two major products are determined to be (2S)-1-O-alpha-D-glucosyl-glycerol or (2R)-1-O-alpha-D-glucosyl-glycerol, and 2-O-alpha-D-glucosyl-glycerol, in which a glucose molecule is linked to glycerol via an alpha-glycosidic linkage, NMR identification) [Jeong 2014]; sucrose + [(1->4)-alpha-D-glucosyl]n -> D-fructose + [(1->4)-alpha-D-glucosyl]n+1 (the enzyme shows polymerization activity using sucrose as a sole substrate) [Jeong 2014]

Protein in Deinococcus radiopugnans ATCC 19172: gene drpas [Kim 2014b]; A0A4P8XUU6 [Seo 2020]
Natural substrates and products in Deinococcus radiopugnans ATCC 19172: amylosucrase is a versatile enzyme that carries out 3 different catalytic reactions: 1. hydrolysis of sucrose to release a glucose molecule and a fructose molecule, 2. synthesis of glucose polymers from liberated glucose molecules, and 3. production of the sucrose isomers turanose and isomaltulose through an isomerization reaction. In addition, the enzyme can attach glucose molecules to an atypical substrate, thereby generating unnatural glucan-conjugates. The enzyme produces glucose, fructose, soluble maltooligosaccharide, insoluble glucan, and sucrose isomers (turanose and trehalulose) using only sucrose as a substrate [Kim 2014b]
Substrates and products in Deinococcus radiopugnans ATCC 19172: the enzyme does not require a nucleotide-activated sugar as a glucosyl-donor [Kim 2014b]

Protein in Cellulomonas carbonis T26: A0A0A0BUC7 [Tian 2018, Seo 2020, Wang 2017]
Substrates and products in Cellulomonas carbonis T26: n sucrose -> [(1->4)-alpha-D-glucosyl]n + n fructose (84% polymerization products, additionally ASase catalyzes reactions with 10.2% isomerization products and 5.8% hydrolysis products) [Tian 2018]; sucrose + hydroquinone -> D-fructose + hydroquinone alpha-glucopyranoside [Seo 2020]; sucrose -> alpha-glucan + turanose + trehalulose (transglucosylation activity is significantly higher than the hydrolytic activity. The main product generated from sucrose is structurally determined to be alpha-(1,4)-glucan. A small amount of glucose is produced by hydrolysis, and sucrose isomers including turanose and trehalulose are generated as minor products. The ratio of hydrolytic, polymerization, and isomerization reactions is calculated to be 5.8:84.0:10.2. The enzyme favors production of long-chain insoluble alpha-glucan at lower temperature) [Wang 2017]

Protein in Neisseria perflava NRC 31001: studied in [MacKenzie 1977]
Natural substrates and products in Neisseria perflava NRC 31001: sucrose + (1,4-alpha-D-glucosyl)n -> D-fructose + (1,4-alpha-D-glucosyl)n+1 (constitutive enzyme) [MacKenzie 1977]
Substrates and products in Neisseria perflava NRC 31001: sucrose + (1,4-alpha-D-glucosyl)n -> D-fructose + (1,4-alpha-D-glucosyl)n+1 (transfers glucose to growing alpha-1,4-glucan chains) [MacKenzie 1977]

Protein in Methylotuvimicrobium alcaliphilum 20Z: ams (G4T024) (gene ams) [But 2015]; ams (G4T024) [Seo 2020]
Natural substrates and products in Methylotuvimicrobium alcaliphilum 20Z: sucrose + [(1->4)-alpha-D-glucosyl]n -> D-fructose + [(1->4)-alpha-D-glucosyl]n+1 [But 2015]

Protein in Deinococcus radiodurans ATCC 13939: DR_0933 (Q9RVT9) [Tian 2018, Seo 2020]
Substrates and products in Deinococcus radiodurans ATCC 13939: n sucrose -> [(1->4)-alpha-D-glucosyl]n + n fructose (56.9% polymerization products, additionally ASase catalyzes reactions with 33.5% isomerization products and 9.6% hydrolysis products) [Tian 2018]

Protein in Methylotuvimicrobium alcaliphilum DSM 19304: ams (G4T024) [Tian 2018]
Substrates and products in Methylotuvimicrobium alcaliphilum DSM 19304: n sucrose -> [(1->4)-alpha-D-glucosyl]n + n fructose (additionally to polymerization, ASase catalyzes isomerization and hydrolysis reactions) [Tian 2018]

Protein in Neisseria subflava NJ9703: D3A730 [Tian 2018]
Substrates and products in Neisseria subflava NJ9703: n sucrose -> [(1->4)-alpha-D-glucosyl]n + n fructose (additionally to polymerization, ASase catalyzes isomerization and hydrolysis reactions) [Tian 2018]

Protein in Pseudarthrobacter chlorophenolicus DSM 12829: Achl_3605 (B8H6N5) [Tian 2018]
Substrates and products in Pseudarthrobacter chlorophenolicus DSM 12829: n sucrose -> [(1->4)-alpha-D-glucosyl]n + n fructose (78.4% polymerization products, additionally ASase catalyzes reactions with 19.7% isomerization products and 1.9% hydrolysis products) [Tian 2018]

Protein in Alteromonas macleodii KCTC 2957: B6F2H1 [Seo 2020]
Substrates and products in Alteromonas macleodii KCTC 2957: sucrose + piceid -> D-fructose + glucosyl-alpha-(1->4)-piceid [Seo 2020]

Protein in Neisseria subflava ATCC 49275: D3A730 [Seo 2020, Park 2018]
Substrates and products in Neisseria subflava ATCC 49275: sucrose -> turanose + ? (the reaction pattern of the enzyme at a sucrose range of 0.1-1.0 M shows that at 0.7 M of sucrose, the production yield of insoluble linearx02alpha-(1,4)-glucans reaches 24% maximum, and any further increase in sucrose results in a slight decrease in yield. The production yield of turanose significantly increases from 16 to 29% by increasing sucrose from 0.1 to 1.0 M. The synthesized glucan has degrees of polymerization for 0.1, 0.4, 0.7,and 1.0 M sucrose, the degree of polymerization values are 77, 49, 39, and 31 respectively) [Park 2018]

Protein in Truepera radiovictrix DSM 17093: Trad_1031 (D7CVD0) [Zhu 2018]
Substrates and products in Truepera radiovictrix DSM 17093: sucrose -> alpha-(1,4) glucan (when the conversion of 100 mM sucrose is catalyzed at 35°C, 45°C, and 55°C for 24 h, the enzyme produces alpha-(1,4) glucans with average degrees of polymerisation of 59, 45, and 37, respectively) [Zhu 2018]

Protein in Calidithermus timidus DSM 17022: i.e. Calidithermus timidus [Tian 2019]
Substrates and products in Calidithermus timidus DSM 17022: sucrose -> D-fructose + alpha-1,4-glucan (alpha-1,4-glucan is the predominant product at pH 6.0-8.0 and 30-60°C) [Tian 2019]

Protein in Xanthomonas campestris pv. campestris 8004: A0A0H2X5U3 [Zhu 2019]
Substrates and products in Xanthomonas campestris pv. campestris 8004: sucrose + hydroquinone -> D-fructose + alpha-arbutin [Zhu 2019]

Protein in no activity in Neisseria cuniculi: var. giganta [MacKenzie 1978]

Protein in Pseudarthrobacter chlorophenolicus A6 / DSM 12829: gene acas encoding an amylosucrase [Seo 2012b]

Protein in Alteromonas stellipolaris KCTC 12195: B6F2G7 [Seo 2020]

Protein in Bifidobacterium thermophilum ATCC 25525: studied in [Seo 2020]

Protein in Pseudarthrobacter chlorophenolicus ATCC 700700: Achl_3605 (B8H6N5) [Seo 2020]

References:
[MacKenzie 1977] MacKenzie, C.R.; Johnson, K.G.; McDonald, I.J. Glycogen synthesis by amylosucrase from Neisseria perflava (1977), Can. J. Microbiol., 23, 1303-1307.
[MacKenzie 1978] MacKenzie, C.R.; McDonald, I.J.; Johnson, K.G. Glycogen metabolism in the genus Neisseria: synthesis from sucrose by amylosucrase (1978), Can. J. Microbiol., 24, 357-362.
[Seo 2012b] Seo, D.H.; Jung, J.H.; Choi, H.C.; Cho, H.K.; Kim, H.H.; Ha, S.J.; Yoo, S.H.; Cha, J.; Park, C.S. Functional expression of amylosucrase, a glucan-synthesizing enzyme, from Arthrobacter chlorophenolicus A6 (2012), J. Microbiol. Biotechnol., 22, 1253-1257.
[Jeong 2014] Jeong, J.W.; Seo, D.H.; Jung, J.H.; Park, J.H.; Baek, N.I.; Kim, M.J.; Park, C.S. Biosynthesis of glucosyl glycerol, a compatible solute, using intermolecular transglycosylation activity of amylosucrase from Methylobacillus flagellatus KT (2014), Appl. Biochem. Biotechnol., 173, 904-917.
[But 2015] But, S.Y.; Khmelenina, V.N.; Reshetnikov, A.S.; Mustakhimov, I.I.; Kalyuzhnaya, M.G.; Trotsenko, Y.A. Sucrose metabolism in halotolerant methanotroph Methylomicrobium alcaliphilum 20Z (2015), Arch. Microbiol., 197, 471-480.
[Kim 2014b] Kim, M.; Seo, D.; Jung, J.; Jung, D.; Joe, M.; Lim, S.; Lee, J.; Park, C. Molecular cloning and expression of amylosucrase from highly radiation-resistant Deinococcus radiopugnans (2014), Food Sci. Biotechnol., 23, 2007-2012.
[Tian 2018] Tian, Y.; Xu, W.; Zhang, W.; Zhang, T.; Guang, C.; Mu, W. Amylosucrase as a transglucosylation tool From molecular features to bioengineering applications (2018), Biotechnol. Adv., 36, 1540-1552 .
[Seo 2020] Seo, D.H.; Yoo, S.H.; Choi, S.J.; Kim, Y.R.; Park, C.S. Versatile biotechnological applications of amylosucrase, a novel glucosyltransferase (2020), Food Sci. Biotechnol., 29, 1-16 .
[Park 2018] Park, M.O.; Chandrasekaran, M.; Yoo, S.H. Expression, purification, and characterization of a novel amylosucrase from Neisseria subflava (2018), Int. J. Biol. Macromol., 109, 160-166 .
[Zhu 2018] Zhu, X.; Tian, Y.; Xu, W.; Bai, Y.; Zhang, T.; Mu, W. Biochemical characterization of a highly thermostable amylosucrase from Truepera radiovictrix DSM 17093 (2018), Int. J. Biol. Macromol., 116, 744-752 .
[Wang 2017] Wang, Y.; Xu, W.; Bai, Y.; Zhang, T.; Jiang, B.; Mu, W. Identification of an alpha-(1,4)-glucan-synthesizing amylosucrase from Cellulomonas carboniz T26 (2017), J. Agric. Food Chem., 65, 2110-2119 .
[Tian 2019] Tian, Y.; Xu, W.; Guang, C.; Zhang, W.; Mu, W. Thermostable amylosucrase from Calidithermus timidus DSM 17022 insight into its characteristics and tetrameric conformation (2019), J. Agric. Food Chem., 67, 9868-9876 .
[Zhu 2019] Zhu, L.; Jiang, D.; Zhou, Y.; Lu, Y.; Fan, Y.; Chen, X. Batch-feeding whole-cell catalytic synthesis of alpha-arbutin by amylosucrase from Xanthomonas campestris (2019), J. Ind. Microbiol. Biotechnol., 46, 759-767 .